pipecolic acid
Homo sapiens, Comparative Toxicogenomics Database, MeSH C031345

Interactions in context:
- PIPOX protein results in increased oxidation of and results in increased degradation of pipecolic acid (PMID 10642506)
- PIPOX protein results in increased oxidation of pipecolic acid (PMID 10772957)

Effects on cell and tissue processes:
- [aristolochic acid I affects cellular metabolic process] which results in increased abundance of pipecolic acid, in Kidney, Cell Line (PMID 33212167)
